# Glycerol-3-phosphate dehydrogenase [NAD+], cytoplasmic (gene GPD1, UniProt Q5EA88, BMDBP00931) (part 39 of 47)

Organism: Bos taurus

## Pathways
De Novo Triacylglycerol Biosynthesis TG(21:0/a-13:0/i-12:0) (SMP0109612); De Novo Triacylglycerol Biosynthesis TG(21:0/a-13:0/i-13:0) (SMP0109613); De Novo Triacylglycerol Biosynthesis TG(21:0/a-13:0/i-14:0) (SMP0109614); De Novo Triacylglycerol Biosynthesis TG(21:0/a-13:0/i-15:0) (SMP0109615); De Novo Triacylglycerol Biosynthesis TG(21:0/a-13:0/i-16:0) (SMP0109616); De Novo Triacylglycerol Biosynthesis TG(21:0/a-13:0/i-17:0) (SMP0109617); De Novo Triacylglycerol Biosynthesis TG(21:0/a-13:0/i-18:0) (SMP0109618); De Novo Triacylglycerol Biosynthesis TG(21:0/a-13:0/i-19:0) (SMP0109619); De Novo Triacylglycerol Biosynthesis TG(21:0/a-13:0/i-20:0) (SMP0109620); De Novo Triacylglycerol Biosynthesis TG(21:0/a-13:0/i-21:0) (SMP0109621); De Novo Triacylglycerol Biosynthesis TG(21:0/a-13:0/i-22:0) (SMP0109622); De Novo Triacylglycerol Biosynthesis TG(21:0/a-13:0/i-24:0) (SMP0109623); De Novo Triacylglycerol Biosynthesis TG(21:0/a-15:0/a-15:0) (SMP0109624); De Novo Triacylglycerol Biosynthesis TG(21:0/a-15:0/a-17:0) (SMP0109625); De Novo Triacylglycerol Biosynthesis TG(21:0/a-15:0/a-21:0) (SMP0109626); De Novo Triacylglycerol Biosynthesis TG(21:0/a-15:0/a-25:0) (SMP0109627); De Novo Triacylglycerol Biosynthesis TG(21:0/a-15:0/i-12:0) (SMP0109628); De Novo Triacylglycerol Biosynthesis TG(21:0/a-15:0/i-13:0) (SMP0109629); De Novo Triacylglycerol Biosynthesis TG(21:0/a-15:0/i-14:0) (SMP0109630); De Novo Triacylglycerol Biosynthesis TG(21:0/a-15:0/i-15:0) (SMP0109631); De Novo Triacylglycerol Biosynthesis TG(21:0/a-15:0/i-16:0) (SMP0109632); De Novo Triacylglycerol Biosynthesis TG(21:0/a-15:0/i-17:0) (SMP0109633); De Novo Triacylglycerol Biosynthesis TG(21:0/a-15:0/i-18:0) (SMP0109634); De Novo Triacylglycerol Biosynthesis TG(21:0/a-15:0/i-19:0) (SMP0109635); De Novo Triacylglycerol Biosynthesis TG(21:0/a-15:0/i-20:0) (SMP0109636); De Novo Triacylglycerol Biosynthesis TG(21:0/a-15:0/i-21:0) (SMP0109637); De Novo Triacylglycerol Biosynthesis TG(21:0/a-15:0/i-22:0) (SMP0109638); De Novo Triacylglycerol Biosynthesis TG(21:0/a-15:0/i-24:0) (SMP0109639); De Novo Triacylglycerol Biosynthesis TG(21:0/a-17:0/a-17:0) (SMP0109640); De Novo Triacylglycerol Biosynthesis TG(21:0/a-17:0/a-21:0) (SMP0109641); De Novo Triacylglycerol Biosynthesis TG(21:0/a-17:0/a-25:0) (SMP0109642); De Novo Triacylglycerol Biosynthesis TG(21:0/a-17:0/i-12:0) (SMP0109643); De Novo Triacylglycerol Biosynthesis TG(21:0/a-17:0/i-13:0) (SMP0109644); De Novo Triacylglycerol Biosynthesis TG(21:0/a-17:0/i-14:0) (SMP0109645); De Novo Triacylglycerol Biosynthesis TG(21:0/a-17:0/i-15:0) (SMP0109646); De Novo Triacylglycerol Biosynthesis TG(21:0/a-17:0/i-16:0) (SMP0109647); De Novo Triacylglycerol Biosynthesis TG(21:0/a-17:0/i-17:0) (SMP0109648); De Novo Triacylglycerol Biosynthesis TG(21:0/a-17:0/i-18:0) (SMP0109649); De Novo Triacylglycerol Biosynthesis TG(21:0/a-17:0/i-19:0) (SMP0109650); De Novo Triacylglycerol Biosynthesis TG(21:0/a-17:0/i-20:0) (SMP0109651); De Novo Triacylglycerol Biosynthesis TG(21:0/a-17:0/i-21:0) (SMP0109652); De Novo Triacylglycerol Biosynthesis TG(21:0/a-17:0/i-22:0) (SMP0109653); De Novo Triacylglycerol Biosynthesis TG(21:0/a-17:0/i-24:0) (SMP0109654); De Novo Triacylglycerol Biosynthesis TG(21:0/a-21:0/a-21:0) (SMP0109655); De Novo Triacylglycerol Biosynthesis TG(21:0/a-21:0/a-25:0) (SMP0109656); De Novo Triacylglycerol Biosynthesis TG(21:0/a-21:0/i-12:0) (SMP0109657); De Novo Triacylglycerol Biosynthesis TG(21:0/a-21:0/i-13:0) (SMP0109658); De Novo Triacylglycerol Biosynthesis TG(21:0/a-21:0/i-14:0) (SMP0109659); De Novo Triacylglycerol Biosynthesis TG(21:0/a-21:0/i-15:0) (SMP0109660); De Novo Triacylglycerol Biosynthesis TG(21:0/a-21:0/i-16:0) (SMP0109661); De Novo Triacylglycerol Biosynthesis TG(21:0/a-21:0/i-17:0) (SMP0109662); De Novo Triacylglycerol Biosynthesis TG(21:0/a-21:0/i-18:0) (SMP0109663); De Novo Triacylglycerol Biosynthesis TG(21:0/a-21:0/i-19:0) (SMP0109664); De Novo Triacylglycerol Biosynthesis TG(21:0/a-21:0/i-20:0) (SMP0109665); De Novo Triacylglycerol Biosynthesis TG(21:0/a-21:0/i-21:0) (SMP0109666); De Novo Triacylglycerol Biosynthesis TG(21:0/a-21:0/i-22:0) (SMP0109667); De Novo Triacylglycerol Biosynthesis TG(21:0/a-21:0/i-24:0) (SMP0109668); De Novo Triacylglycerol Biosynthesis TG(21:0/a-25:0/a-25:0) (SMP0109669); De Novo Triacylglycerol Biosynthesis TG(21:0/a-25:0/i-12:0) (SMP0109670); De Novo Triacylglycerol Biosynthesis TG(21:0/a-25:0/i-13:0) (SMP0109671); De Novo Triacylglycerol Biosynthesis TG(21:0/a-25:0/i-14:0) (SMP0109672); De Novo Triacylglycerol Biosynthesis TG(21:0/a-25:0/i-15:0) (SMP0109673); De Novo Triacylglycerol Biosynthesis TG(21:0/a-25:0/i-16:0) (SMP0109674); De Novo Triacylglycerol Biosynthesis TG(21:0/a-25:0/i-17:0) (SMP0109675); De Novo Triacylglycerol Biosynthesis TG(21:0/a-25:0/i-18:0) (SMP0109676); De Novo Triacylglycerol Biosynthesis TG(21:0/a-25:0/i-19:0) (SMP0109677); De Novo Triacylglycerol Biosynthesis TG(21:0/a-25:0/i-20:0) (SMP0109678); De Novo Triacylglycerol Biosynthesis TG(21:0/a-25:0/i-21:0) (SMP0109679); De Novo Triacylglycerol Biosynthesis TG(21:0/a-25:0/i-22:0) (SMP0109680); De Novo Triacylglycerol Biosynthesis TG(21:0/a-25:0/i-24:0) (SMP0109681); De Novo Triacylglycerol Biosynthesis TG(21:0/i-12:0/i-12:0) (SMP0109682); De Novo Triacylglycerol Biosynthesis TG(21:0/i-12:0/i-13:0) (SMP0109683); De Novo Triacylglycerol Biosynthesis TG(21:0/i-12:0/i-14:0) (SMP0109684); De Novo Triacylglycerol Biosynthesis TG(21:0/i-12:0/i-15:0) (SMP0109685); De Novo Triacylglycerol Biosynthesis TG(21:0/i-12:0/i-16:0) (SMP0109686); De Novo Triacylglycerol Biosynthesis TG(21:0/i-12:0/i-17:0) (SMP0109687); De Novo Triacylglycerol Biosynthesis TG(21:0/i-12:0/i-18:0) (SMP0109688); De Novo Triacylglycerol Biosynthesis TG(21:0/i-12:0/i-19:0) (SMP0109689); De Novo Triacylglycerol Biosynthesis TG(21:0/i-12:0/i-20:0) (SMP0109690); De Novo Triacylglycerol Biosynthesis TG(21:0/i-12:0/i-21:0) (SMP0109691); De Novo Triacylglycerol Biosynthesis TG(21:0/i-12:0/i-22:0) (SMP0109692); De Novo Triacylglycerol Biosynthesis TG(21:0/i-12:0/i-24:0) (SMP0109693); De Novo Triacylglycerol Biosynthesis TG(21:0/i-13:0/i-13:0) (SMP0109694); De Novo Triacylglycerol Biosynthesis TG(21:0/i-13:0/i-14:0) (SMP0109695); De Novo Triacylglycerol Biosynthesis TG(21:0/i-13:0/i-15:0) (SMP0109696); De Novo Triacylglycerol Biosynthesis TG(21:0/i-13:0/i-16:0) (SMP0109697); De Novo Triacylglycerol Biosynthesis TG(21:0/i-13:0/i-17:0) (SMP0109698); De Novo Triacylglycerol Biosynthesis TG(21:0/i-13:0/i-18:0) (SMP0109699); De Novo Triacylglycerol Biosynthesis TG(21:0/i-13:0/i-19:0) (SMP0109700); De Novo Triacylglycerol Biosynthesis TG(21:0/i-13:0/i-20:0) (SMP0109701); De Novo Triacylglycerol Biosynthesis TG(21:0/i-13:0/i-21:0) (SMP0109702); De Novo Triacylglycerol Biosynthesis TG(21:0/i-13:0/i-22:0) (SMP0109703); De Novo Triacylglycerol Biosynthesis TG(21:0/i-13:0/i-24:0) (SMP0109704); De Novo Triacylglycerol Biosynthesis TG(21:0/i-14:0/i-14:0) (SMP0109705); De Novo Triacylglycerol Biosynthesis TG(21:0/i-14:0/i-15:0) (SMP0109706); De Novo Triacylglycerol Biosynthesis TG(21:0/i-14:0/i-16:0) (SMP0109707); De Novo Triacylglycerol Biosynthesis TG(21:0/i-14:0/i-17:0) (SMP0109708); De Novo Triacylglycerol Biosynthesis TG(21:0/i-14:0/i-18:0) (SMP0109709); De Novo Triacylglycerol Biosynthesis TG(21:0/i-14:0/i-19:0) (SMP0109710); De Novo Triacylglycerol Biosynthesis TG(21:0/i-14:0/i-20:0) (SMP0109711); De Novo Triacylglycerol Biosynthesis TG(21:0/i-14:0/i-21:0) (SMP0109712); De Novo Triacylglycerol Biosynthesis TG(21:0/i-14:0/i-22:0) (SMP0109713); De Novo Triacylglycerol Biosynthesis TG(21:0/i-14:0/i-24:0) (SMP0109714); De Novo Triacylglycerol Biosynthesis TG(21:0/i-15:0/i-15:0) (SMP0109715); De Novo Triacylglycerol Biosynthesis TG(21:0/i-15:0/i-16:0) (SMP0109716); De Novo Triacylglycerol Biosynthesis TG(21:0/i-15:0/i-17:0) (SMP0109717); De Novo Triacylglycerol Biosynthesis TG(21:0/i-15:0/i-18:0) (SMP0109718); De Novo Triacylglycerol Biosynthesis TG(21:0/i-15:0/i-19:0) (SMP0109719); De Novo Triacylglycerol Biosynthesis TG(21:0/i-15:0/i-20:0) (SMP0109720); De Novo Triacylglycerol Biosynthesis TG(21:0/i-15:0/i-21:0) (SMP0109721); De Novo Triacylglycerol Biosynthesis TG(21:0/i-15:0/i-22:0) (SMP0109722); De Novo Triacylglycerol Biosynthesis TG(21:0/i-15:0/i-24:0) (SMP0109723); De Novo Triacylglycerol Biosynthesis TG(21:0/i-16:0/i-16:0) (SMP0109724); De Novo Triacylglycerol Biosynthesis TG(21:0/i-16:0/i-17:0) (SMP0109725); De Novo Triacylglycerol Biosynthesis TG(21:0/i-16:0/i-18:0) (SMP0109726); De Novo Triacylglycerol Biosynthesis TG(21:0/i-16:0/i-19:0) (SMP0109727); De Novo Triacylglycerol Biosynthesis TG(21:0/i-16:0/i-20:0) (SMP0109728); De Novo Triacylglycerol Biosynthesis TG(21:0/i-16:0/i-21:0) (SMP0109729); De Novo Triacylglycerol Biosynthesis TG(21:0/i-16:0/i-22:0) (SMP0109730); De Novo Triacylglycerol Biosynthesis TG(21:0/i-16:0/i-24:0) (SMP0109731); De Novo Triacylglycerol Biosynthesis TG(21:0/i-17:0/i-17:0) (SMP0109732); De Novo Triacylglycerol Biosynthesis TG(21:0/i-17:0/i-18:0) (SMP0109733); De Novo Triacylglycerol Biosynthesis TG(21:0/i-17:0/i-19:0) (SMP0109734); De Novo Triacylglycerol Biosynthesis TG(21:0/i-17:0/i-20:0) (SMP0109735); De Novo Triacylglycerol Biosynthesis TG(21:0/i-17:0/i-21:0) (SMP0109736); De Novo Triacylglycerol Biosynthesis TG(21:0/i-17:0/i-22:0) (SMP0109737); De Novo Triacylglycerol Biosynthesis TG(21:0/i-17:0/i-24:0) (SMP0109738); De Novo Triacylglycerol Biosynthesis TG(21:0/i-18:0/i-18:0) (SMP0109739); De Novo Triacylglycerol Biosynthesis TG(21:0/i-18:0/i-19:0) (SMP0109740); De Novo Triacylglycerol Biosynthesis TG(21:0/i-18:0/i-20:0) (SMP0109741); De Novo Triacylglycerol Biosynthesis TG(21:0/i-18:0/i-21:0) (SMP0109742); De Novo Triacylglycerol Biosynthesis TG(21:0/i-18:0/i-22:0) (SMP0109743); De Novo Triacylglycerol Biosynthesis TG(21:0/i-18:0/i-24:0) (SMP0109744); De Novo Triacylglycerol Biosynthesis TG(21:0/i-19:0/i-19:0) (SMP0109745); De Novo Triacylglycerol Biosynthesis TG(21:0/i-19:0/i-20:0) (SMP0109746); De Novo Triacylglycerol Biosynthesis TG(21:0/i-19:0/i-21:0) (SMP0109747); De Novo Triacylglycerol Biosynthesis TG(21:0/i-19:0/i-22:0) (SMP0109748); De Novo Triacylglycerol Biosynthesis TG(21:0/i-19:0/i-24:0) (SMP0109749); De Novo Triacylglycerol Biosynthesis TG(21:0/i-20:0/i-20:0) (SMP0109750); De Novo Triacylglycerol Biosynthesis TG(21:0/i-20:0/i-21:0) (SMP0109751); De Novo Triacylglycerol Biosynthesis TG(21:0/i-20:0/i-22:0) (SMP0109752); De Novo Triacylglycerol Biosynthesis TG(21:0/i-20:0/i-24:0) (SMP0109753); De Novo Triacylglycerol Biosynthesis TG(21:0/i-21:0/i-21:0) (SMP0109754); De Novo Triacylglycerol Biosynthesis TG(21:0/i-21:0/i-22:0) (SMP0109755); De Novo Triacylglycerol Biosynthesis TG(21:0/i-21:0/i-24:0) (SMP0109756); De Novo Triacylglycerol Biosynthesis TG(21:0/i-22:0/i-22:0) (SMP0109757); De Novo Triacylglycerol Biosynthesis TG(21:0/i-22:0/i-24:0) (SMP0109758); De Novo Triacylglycerol Biosynthesis TG(21:0/i-24:0/i-24:0) (SMP0109759); De Novo Triacylglycerol Biosynthesis TG(22:0/10:0/10:0) (SMP0108437); De Novo Triacylglycerol Biosynthesis TG(22:0/10:0/12:0) (SMP0108408); De Novo Triacylglycerol Biosynthesis TG(22:0/10:0/13:0) (SMP0108423); De Novo Triacylglycerol Biosynthesis TG(22:0/12:0/12:0) (SMP0108405); De Novo Triacylglycerol Biosynthesis TG(22:0/12:0/13:0) (SMP0108403); De Novo Triacylglycerol Biosynthesis TG(22:0/12:0/14:0) (SMP0108414); De Novo Triacylglycerol Biosynthesis TG(22:0/12:0/15:0) (SMP0108426); De Novo Triacylglycerol Biosynthesis TG(22:0/12:0/18:0) (SMP0108407); De Novo Triacylglycerol Biosynthesis TG(22:0/12:0/8:0) (SMP0108420); De Novo Triacylglycerol Biosynthesis TG(22:0/12:0/a-13:0) (SMP0109760); De Novo Triacylglycerol Biosynthesis TG(22:0/12:0/a-15:0) (SMP0109761); De Novo Triacylglycerol Biosynthesis TG(22:0/12:0/a-17:0) (SMP0109762); De Novo Triacylglycerol Biosynthesis TG(22:0/12:0/a-21:0) (SMP0109763); De Novo Triacylglycerol Biosynthesis TG(22:0/12:0/a-25:0) (SMP0109764); De Novo Triacylglycerol Biosynthesis TG(22:0/12:0/i-12:0) (SMP0109765); De Novo Triacylglycerol Biosynthesis TG(22:0/12:0/i-13:0) (SMP0109766); De Novo Triacylglycerol Biosynthesis TG(22:0/12:0/i-14:0) (SMP0109767); De Novo Triacylglycerol Biosynthesis TG(22:0/12:0/i-15:0) (SMP0109768); De Novo Triacylglycerol Biosynthesis TG(22:0/12:0/i-16:0) (SMP0109769); De Novo Triacylglycerol Biosynthesis TG(22:0/12:0/i-17:0) (SMP0109770); De Novo Triacylglycerol Biosynthesis TG(22:0/12:0/i-18:0) (SMP0109771); De Novo Triacylglycerol Biosynthesis TG(22:0/12:0/i-19:0) (SMP0109772); De Novo Triacylglycerol Biosynthesis TG(22:0/12:0/i-20:0) (SMP0109773); De Novo Triacylglycerol Biosynthesis TG(22:0/12:0/i-21:0) (SMP0109774); De Novo Triacylglycerol Biosynthesis TG(22:0/12:0/i-22:0) (SMP0109775); De Novo Triacylglycerol Biosynthesis TG(22:0/12:0/i-24:0) (SMP0109776); De Novo Triacylglycerol Biosynthesis TG(22:0/13:0/13:0) (SMP0108436); De Novo Triacylglycerol Biosynthesis TG(22:0/13:0/15:0) (SMP0108428); De Novo Triacylglycerol Biosynthesis TG(22:0/13:0/16:0) (SMP0108430); De Novo Triacylglycerol Biosynthesis TG(22:0/13:0/17:0) (SMP0108419); De Novo Triacylglycerol Biosynthesis TG(22:0/13:0/18:0) (SMP0108413); De Novo Triacylglycerol Biosynthesis TG(22:0/13:0/8:0) (SMP0108411); De Novo Triacylglycerol Biosynthesis TG(22:0/13:0/a-13:0) (SMP0109777); De Novo Triacylglycerol Biosynthesis TG(22:0/13:0/a-15:0) (SMP0109778); De Novo Triacylglycerol Biosynthesis TG(22:0/13:0/a-17:0) (SMP0109779); De Novo Triacylglycerol Biosynthesis TG(22:0/13:0/a-21:0) (SMP0109780); De Novo Triacylglycerol Biosynthesis TG(22:0/13:0/a-25:0) (SMP0109781); De Novo Triacylglycerol Biosynthesis TG(22:0/13:0/i-12:0) (SMP0109782); De Novo Triacylglycerol Biosynthesis TG(22:0/13:0/i-13:0) (SMP0109783); De Novo Triacylglycerol Biosynthesis TG(22:0/13:0/i-14:0) (SMP0109784); De Novo Triacylglycerol Biosynthesis TG(22:0/13:0/i-15:0) (SMP0109785); De Novo Triacylglycerol Biosynthesis TG(22:0/13:0/i-16:0) (SMP0109786); De Novo Triacylglycerol Biosynthesis TG(22:0/13:0/i-17:0) (SMP0109787); De Novo Triacylglycerol Biosynthesis TG(22:0/13:0/i-18:0) (SMP0109788); De Novo Triacylglycerol Biosynthesis TG(22:0/13:0/i-19:0) (SMP0109789); De Novo Triacylglycerol Biosynthesis TG(22:0/13:0/i-20:0) (SMP0109790); De Novo Triacylglycerol Biosynthesis TG(22:0/13:0/i-21:0) (SMP0109791); De Novo Triacylglycerol Biosynthesis TG(22:0/13:0/i-22:0) (SMP0109792); De Novo Triacylglycerol Biosynthesis TG(22:0/13:0/i-24:0) (SMP0109793); De Novo Triacylglycerol Biosynthesis TG(22:0/14:0/10:0) (SMP0108440); De Novo Triacylglycerol Biosynthesis TG(22:0/14:0/13:0) (SMP0108422); De Novo Triacylglycerol Biosynthesis TG(22:0/14:0/a-13:0) (SMP0109794); De Novo Triacylglycerol Biosynthesis TG(22:0/14:0/a-15:0) (SMP0109795); De Novo Triacylglycerol Biosynthesis TG(22:0/14:0/a-17:0) (SMP0109796); De Novo Triacylglycerol Biosynthesis TG(22:0/14:0/a-21:0) (SMP0109797); De Novo Triacylglycerol Biosynthesis TG(22:0/14:0/a-25:0) (SMP0109798); De Novo Triacylglycerol Biosynthesis TG(22:0/14:0/i-12:0) (SMP0109799); De Novo Triacylglycerol Biosynthesis TG(22:0/14:0/i-13:0) (SMP0109800); De Novo Triacylglycerol Biosynthesis TG(22:0/14:0/i-14:0) (SMP0109801); De Novo Triacylglycerol Biosynthesis TG(22:0/14:0/i-15:0) (SMP0109802); De Novo Triacylglycerol Biosynthesis TG(22:0/14:0/i-16:0) (SMP0109803); De Novo Triacylglycerol Biosynthesis TG(22:0/14:0/i-17:0) (SMP0109804); De Novo Triacylglycerol Biosynthesis TG(22:0/14:0/i-18:0) (SMP0109805); De Novo Triacylglycerol Biosynthesis TG(22:0/14:0/i-19:0) (SMP0109806); De Novo Triacylglycerol Biosynthesis TG(22:0/14:0/i-20:0) (SMP0109807); De Novo Triacylglycerol Biosynthesis TG(22:0/14:0/i-21:0) (SMP0109808); De Novo Triacylglycerol Biosynthesis TG(22:0/14:0/i-22:0) (SMP0109809); De Novo Triacylglycerol Biosynthesis TG(22:0/14:0/i-24:0) (SMP0109810); De Novo Triacylglycerol Biosynthesis TG(22:0/15:0/10:0) (SMP0108425); De Novo Triacylglycerol Biosynthesis TG(22:0/15:0/8:0) (SMP0108410); De Novo Triacylglycerol Biosynthesis TG(22:0/15:0/a-13:0) (SMP0109811); De Novo Triacylglycerol Biosynthesis TG(22:0/15:0/a-15:0) (SMP0109812); De Novo Triacylglycerol Biosynthesis TG(22:0/15:0/a-17:0) (SMP0109813); De Novo Triacylglycerol Biosynthesis TG(22:0/15:0/a-21:0) (SMP0109814); De Novo Triacylglycerol Biosynthesis TG(22:0/15:0/a-25:0) (SMP0109815); De Novo Triacylglycerol Biosynthesis TG(22:0/15:0/i-12:0) (SMP0109816); De Novo Triacylglycerol Biosynthesis TG(22:0/15:0/i-13:0) (SMP0109817); De Novo Triacylglycerol Biosynthesis TG(22:0/15:0/i-14:0) (SMP0109818); De Novo Triacylglycerol Biosynthesis TG(22:0/15:0/i-15:0) (SMP0109819); De Novo Triacylglycerol Biosynthesis TG(22:0/15:0/i-16:0) (SMP0109820); De Novo Triacylglycerol Biosynthesis TG(22:0/15:0/i-17:0) (SMP0109821); De Novo Triacylglycerol Biosynthesis TG(22:0/15:0/i-18:0) (SMP0109822); De Novo Triacylglycerol Biosynthesis TG(22:0/15:0/i-19:0) (SMP0109823); De Novo Triacylglycerol Biosynthesis TG(22:0/15:0/i-20:0) (SMP0109824); De Novo Triacylglycerol Biosynthesis TG(22:0/15:0/i-21:0) (SMP0109825); De Novo Triacylglycerol Biosynthesis TG(22:0/15:0/i-22:0) (SMP0109826); De Novo Triacylglycerol Biosynthesis TG(22:0/15:0/i-24:0) (SMP0109827); De Novo Triacylglycerol Biosynthesis TG(22:0/16:0/10:0) (SMP0108404); De Novo Triacylglycerol Biosynthesis TG(22:0/16:0/12:0) (SMP0108406); De Novo Triacylglycerol Biosynthesis TG(22:0/16:0/a-13:0) (SMP0109828); De Novo Triacylglycerol Biosynthesis TG(22:0/16:0/a-15:0) (SMP0109829); De Novo Triacylglycerol Biosynthesis TG(22:0/16:0/a-17:0) (SMP0109830); De Novo Triacylglycerol Biosynthesis TG(22:0/16:0/a-21:0) (SMP0109831); De Novo Triacylglycerol Biosynthesis TG(22:0/16:0/a-25:0) (SMP0109832); De Novo Triacylglycerol Biosynthesis TG(22:0/16:0/i-12:0) (SMP0109833); De Novo Triacylglycerol Biosynthesis TG(22:0/16:0/i-13:0) (SMP0109834); De Novo Triacylglycerol Biosynthesis TG(22:0/16:0/i-14:0) (SMP0109835); De Novo Triacylglycerol Biosynthesis TG(22:0/16:0/i-15:0) (SMP0109836); De Novo Triacylglycerol Biosynthesis TG(22:0/16:0/i-16:0) (SMP0109837); De Novo Triacylglycerol Biosynthesis TG(22:0/16:0/i-17:0) (SMP0109838); De Novo Triacylglycerol Biosynthesis TG(22:0/16:0/i-18:0) (SMP0109839); De Novo Triacylglycerol Biosynthesis TG(22:0/16:0/i-19:0) (SMP0109840); De Novo Triacylglycerol Biosynthesis TG(22:0/16:0/i-20:0) (SMP0109841); De Novo Triacylglycerol Biosynthesis TG(22:0/16:0/i-21:0) (SMP0109842); De Novo Triacylglycerol Biosynthesis TG(22:0/16:0/i-22:0) (SMP0109843); De Novo Triacylglycerol Biosynthesis TG(22:0/16:0/i-24:0) (SMP0109844); De Novo Triacylglycerol Biosynthesis TG(22:0/17:0/10:0) (SMP0108439); De Novo Triacylglycerol Biosynthesis TG(22:0/17:0/12:0) (SMP0108402); De Novo Triacylglycerol Biosynthesis TG(22:0/17:0/14:0) (SMP0108415); De Novo Triacylglycerol Biosynthesis TG(22:0/17:0/15:0) (SMP0108434); De Novo Triacylglycerol Biosynthesis TG(22:0/17:0/16:0) (SMP0108412); De Novo Triacylglycerol Biosynthesis TG(22:0/17:0/17:0) (SMP0108431); De Novo Triacylglycerol Biosynthesis TG(22:0/17:0/8:0) (SMP0108409); De Novo Triacylglycerol Biosynthesis TG(22:0/17:0/a-13:0) (SMP0109845); De Novo Triacylglycerol Biosynthesis TG(22:0/17:0/a-15:0) (SMP0109846); De Novo Triacylglycerol Biosynthesis TG(22:0/17:0/a-17:0) (SMP0109847); De Novo Triacylglycerol Biosynthesis TG(22:0/17:0/a-21:0) (SMP0109848); De Novo Triacylglycerol Biosynthesis TG(22:0/17:0/a-25:0) (SMP0109849); De Novo Triacylglycerol Biosynthesis TG(22:0/17:0/i-12:0) (SMP0109850); De Novo Triacylglycerol Biosynthesis TG(22:0/17:0/i-13:0) (SMP0109851); De Novo Triacylglycerol Biosynthesis TG(22:0/17:0/i-14:0) (SMP0109852); De Novo Triacylglycerol Biosynthesis TG(22:0/17:0/i-15:0) (SMP0109853); De Novo Triacylglycerol Biosynthesis TG(22:0/17:0/i-16:0) (SMP0109854); De Novo Triacylglycerol Biosynthesis TG(22:0/17:0/i-17:0) (SMP0109855); De Novo Triacylglycerol Biosynthesis TG(22:0/17:0/i-18:0) (SMP0109856); De Novo Triacylglycerol Biosynthesis TG(22:0/17:0/i-19:0) (SMP0109857); De Novo Triacylglycerol Biosynthesis TG(22:0/17:0/i-20:0) (SMP0109858); De Novo Triacylglycerol Biosynthesis TG(22:0/17:0/i-21:0) (SMP0109859); De Novo Triacylglycerol Biosynthesis TG(22:0/17:0/i-22:0) (SMP0109860); De Novo Triacylglycerol Biosynthesis TG(22:0/17:0/i-24:0) (SMP0109861); De Novo Triacylglycerol Biosynthesis TG(22:0/18:0/10:0) (SMP0108421); De Novo Triacylglycerol Biosynthesis TG(22:0/18:0/17:0) (SMP0108417); De Novo Triacylglycerol Biosynthesis TG(22:0/18:0/8:0) (SMP0108432); De Novo Triacylglycerol Biosynthesis TG(22:0/18:0/a-13:0) (SMP0109862); De Novo Triacylglycerol Biosynthesis TG(22:0/18:0/a-15:0) (SMP0109863); De Novo Triacylglycerol Biosynthesis TG(22:0/18:0/a-17:0) (SMP0109864); De Novo Triacylglycerol Biosynthesis TG(22:0/18:0/a-21:0) (SMP0109865); De Novo Triacylglycerol Biosynthesis TG(22:0/18:0/a-25:0) (SMP0109866); De Novo Triacylglycerol Biosynthesis TG(22:0/18:0/i-12:0) (SMP0109867); De Novo Triacylglycerol Biosynthesis TG(22:0/18:0/i-13:0) (SMP0109868); De Novo Triacylglycerol Biosynthesis TG(22:0/18:0/i-14:0) (SMP0109869); De Novo Triacylglycerol Biosynthesis TG(22:0/18:0/i-15:0) (SMP0109870); De Novo Triacylglycerol Biosynthesis TG(22:0/18:0/i-16:0) (SMP0109871); De Novo Triacylglycerol Biosynthesis TG(22:0/18:0/i-17:0) (SMP0109872); De Novo Triacylglycerol Biosynthesis TG(22:0/18:0/i-18:0) (SMP0109873); De Novo Triacylglycerol Biosynthesis TG(22:0/18:0/i-19:0) (SMP0109874); De Novo Triacylglycerol Biosynthesis TG(22:0/18:0/i-20:0) (SMP0109875); De Novo Triacylglycerol Biosynthesis TG(22:0/18:0/i-21:0) (SMP0109876); De Novo Triacylglycerol Biosynthesis TG(22:0/18:0/i-22:0) (SMP0109877); De Novo Triacylglycerol Biosynthesis TG(22:0/18:0/i-24:0) (SMP0109878); De Novo Triacylglycerol Biosynthesis TG(22:0/22:0/10:0) (SMP0108424); De Novo Triacylglycerol Biosynthesis TG(22:0/22:0/12:0) (SMP0108435); De Novo Triacylglycerol Biosynthesis TG(22:0/22:0/13:0) (SMP0108433); De Novo Triacylglycerol Biosynthesis TG(22:0/22:0/17:0) (SMP0108438); De Novo Triacylglycerol Biosynthesis TG(22:0/22:0/22:0) (SMP0076986); De Novo Triacylglycerol Biosynthesis TG(22:0/22:0/22:1(13Z)) (SMP0076987); De Novo Triacylglycerol Biosynthesis TG(22:0/22:0/22:2(13Z,16Z)) (SMP0076988); De Novo Triacylglycerol Biosynthesis TG(22:0/22:0/22:4(7Z,10Z,13Z,16Z)) (SMP0076989); De Novo Triacylglycerol Biosynthesis TG(22:0/22:0/22:5(4Z,7Z,10Z,13Z,16Z)) (SMP0076990); De Novo Triacylglycerol Biosynthesis TG(22:0/22:0/22:5(7Z,10Z,13Z,16Z,19Z)) (SMP0076991); De Novo Triacylglycerol Biosynthesis TG(22:0/22:0/22:6(4Z,7Z,10Z,13Z,16Z,19Z)) (SMP0076992); De Novo Triacylglycerol Biosynthesis TG(22:0/22:0/24:0) (SMP0076993); De Novo Triacylglycerol Biosynthesis TG(22:0/22:0/24:1(15Z)) (SMP0076994); De Novo Triacylglycerol Biosynthesis TG(22:0/22:0/8:0) (SMP0108441); De Novo Triacylglycerol Biosynthesis TG(22:0/22:0/a-13:0) (SMP0109879); De Novo Triacylglycerol Biosynthesis TG(22:0/22:0/a-15:0) (SMP0109880); De Novo Triacylglycerol Biosynthesis TG(22:0/22:0/a-17:0) (SMP0109881); De Novo Triacylglycerol Biosynthesis TG(22:0/22:0/a-21:0) (SMP0109882); De Novo Triacylglycerol Biosynthesis TG(22:0/22:0/a-25:0) (SMP0109883); De Novo Triacylglycerol Biosynthesis TG(22:0/22:0/i-12:0) (SMP0109884); De Novo Triacylglycerol Biosynthesis TG(22:0/22:0/i-13:0) (SMP0109885); De Novo Triacylglycerol Biosynthesis TG(22:0/22:0/i-14:0) (SMP0109886)